enabled by SGT1 Scer
GO-CAM causal activity model. Organism: Saccharomyces cerevisiae S288C.

Activities:
1. protein-folding chaperone binding, enabled by SGT1 [direct assay: PMID 34192536]
   occurs in: cytosol [PMID 34192536]
   part of: protein quality control for misfolded or incompletely synthesized proteins [PMID 34192536]

2. protein-folding chaperone binding, enabled by SGT1 [direct assay: PMID 34192536]
   occurs in: endoplasmic reticulum [PMID 34192536]
   part of: protein quality control for misfolded or incompletely synthesized proteins [PMID 34192536]

Gene products: SGT1